MNXR156673: Exchange of AlaAsnLeu

Reaction: Alanyl-Asparaginyl-Leucine [side 1] = Alanyl-Asparaginyl-Leucine [side 2]
Mass and charge balanced. Transport between compartments.
Compounds:
- Alanyl-Asparaginyl-Leucine (MNXM744600; biggM:alaasnleu), C13H24N4O5, charge 0, SMILES CC(C)CC(NC(=O)C(CC(N)=O)NC(=O)C(C)N)C(=O)O

The same reaction in each source database:
- BiGG EX_alaasnleu_e (Exchange of AlaAsnLeu): Alanyl-Asparaginyl-Leucine [model boundary] = Alanyl-Asparaginyl-Leucine [extracellular]
